# YdaT regulon

Organism: Escherichia coli K-12 MG1655
Source: RegulonDB 14.5
Regulator type: transcription factor
Targets: 1 genes (1 activated, 0 repressed, 0 both)

Regulated transcription units and genes:
- rcsA: rcsA, DNA-binding transcriptional activator RcsA
    activator; unrated evidence (beta-galactosidase reporter gene assay evidence). PMID 38153127

Encoded by: ydaT
Also called: YdaT
Active forms: YdaT
